Organism: Homo sapiens

Regulation collected from pathway and interaction resources:
NFE2L2 (Nuclear factor erythroid 2-related factor 2) activates [this gene product] [SPIKE; PMID 18241676, 18535259]
AKT1 (RAC-alpha serine/threonine-protein kinase) inhibits [this gene product] [PhosphoSite, SIGNOR; PMID 31358653]
BACH1 (Transcription regulator protein BACH1) inhibits [this gene product] [SPIKE, Wang; PMID 15734732]
KDM2B (Lysine-specific demethylase 2B) activates [this gene product] [SPIKE; PMID 18838535]
Signalling regulators without a cited paper, each activates [this gene product]: AHR, ESR2, TNF [Wang]
Signalling regulators without a cited paper, each inhibits [this gene product]: MUC5AC [Wang]
NFE2L2 (Nuclear factor erythroid 2-related factor 2) activates (majority of sources) or inhibits [this gene product] [DoRothEA-A, ExTRI, GOA, HOCOMOCO, JASPAR, KEGG, KEGG-MEDICUS, NTNU.Curated, Pavlidis2021, SIGNOR, TRRUST, DoRothEA confidence A; PMID 11013233, 11035254, 12149651, 12947090, 14510636, 15385560, 15574414, 15734732, 16785233, 16948474, 17360324, 18028974, 18039655, 19007787, 19897490, 20309604, 20599494, 20623181, 21097520, 21382013, 21569840, 21622983, 21638050, 21843634, 21926171, 22154326, 22245129, 22302369, 22346778, 22459801, 22521774, 22911891, 23000247, 23413426, 23738042, 24024136, 8962164]
FOSB+JUN complex induces transcription of [this gene product] [DoRothEA-A, ExTRI, GEREDB, HTRI, NTNU.Curated, TFactS, TRRUST; PMID 11035254, 12818361, 8004128, 8065332, 8375015, 8962164, 9058597]
FOSB+JUNB complex induces transcription of [this gene product] [DoRothEA-A, ExTRI, GEREDB, HTRI, NTNU.Curated, TFactS, TRRUST; PMID 11035254, 12818361, 8004128, 8065332, 8375015, 8962164, 9058597]
FOSB+JUND complex induces transcription of [this gene product] [DoRothEA-A, ExTRI, GEREDB, HTRI, NTNU.Curated, TFactS, TRRUST; PMID 11035254, 12818361, 8004128, 8065332, 8375015, 8962164, 9058597]
FOSL1+JUN complex induces transcription of [this gene product] [DoRothEA-A, ExTRI, GEREDB, HTRI, NTNU.Curated, TFactS, TRRUST; PMID 11035254, 12818361, 8004128, 8065332, 8375015, 8962164, 9058597]
FOSL1+JUNB complex induces transcription of [this gene product] [DoRothEA-A, ExTRI, GEREDB, HTRI, NTNU.Curated, TFactS, TRRUST; PMID 11035254, 12818361, 8004128, 8065332, 8375015, 8962164, 9058597]
FOSL1+JUND complex induces transcription of [this gene product] [DoRothEA-A, ExTRI, GEREDB, HTRI, NTNU.Curated, TFactS, TRRUST; PMID 11035254, 12818361, 8004128, 8065332, 8375015, 8962164, 9058597]
FOSL2+JUN complex induces transcription of [this gene product] [DoRothEA-A, ExTRI, GEREDB, HTRI, NTNU.Curated, TFactS, TRRUST; PMID 11035254, 12818361, 8004128, 8065332, 8375015, 8962164, 9058597]
FOSL2+JUNB complex induces transcription of [this gene product] [DoRothEA-A, ExTRI, GEREDB, HTRI, NTNU.Curated, TFactS, TRRUST; PMID 11035254, 12818361, 8004128, 8065332, 8375015, 8962164, 9058597]
FOSL2+JUND complex induces transcription of [this gene product] [DoRothEA-A, ExTRI, GEREDB, HTRI, NTNU.Curated, TFactS, TRRUST; PMID 11035254, 12818361, 8004128, 8065332, 8375015, 8962164, 9058597]
FOS+JUN complex induces transcription of [this gene product] [DoRothEA-A, ExTRI, GEREDB, HTRI, NTNU.Curated, TFactS, TRRUST; PMID 11035254, 12818361, 8004128, 8065332, 8375015, 8962164, 9058597]
FOS+JUNB complex induces transcription of [this gene product] [DoRothEA-A, ExTRI, GEREDB, HTRI, NTNU.Curated, TFactS, TRRUST; PMID 11035254, 12818361, 8004128, 8065332, 8375015, 8962164, 9058597]
FOS+JUND complex induces transcription of [this gene product] [DoRothEA-A, ExTRI, GEREDB, HTRI, NTNU.Curated, TFactS, TRRUST; PMID 11035254, 12818361, 8004128, 8065332, 8375015, 8962164, 9058597]
JUN complex induces transcription of [this gene product] [DoRothEA-A, ExTRI, GEREDB, HTRI, NTNU.Curated, TFactS, TRRUST; PMID 11035254, 12818361, 8004128, 8065332, 8375015, 8962164, 9058597]
JUNB complex induces transcription of [this gene product] [DoRothEA-A, ExTRI, GEREDB, HTRI, NTNU.Curated, TFactS, TRRUST; PMID 11035254, 12818361, 8004128, 8065332, 8375015, 8962164, 9058597]
JUNB+JUND complex induces transcription of [this gene product] [DoRothEA-A, ExTRI, GEREDB, HTRI, NTNU.Curated, TFactS, TRRUST; PMID 11035254, 12818361, 8004128, 8065332, 8375015, 8962164, 9058597]
JUND complex induces transcription of [this gene product] [DoRothEA-A, ExTRI, GEREDB, HTRI, NTNU.Curated, TFactS, TRRUST; PMID 11035254, 12818361, 8004128, 8065332, 8375015, 8962164, 9058597]
JUN+JUNB complex induces transcription of [this gene product] [DoRothEA-A, ExTRI, GEREDB, HTRI, NTNU.Curated, TFactS, TRRUST; PMID 11035254, 12818361, 8004128, 8065332, 8375015, 8962164, 9058597]
JUN+JUND complex induces transcription of [this gene product] [DoRothEA-A, ExTRI, GEREDB, HTRI, NTNU.Curated, TFactS, TRRUST; PMID 11035254, 12818361, 8004128, 8065332, 8375015, 8962164, 9058597]
JUN (Transcription factor Jun) activates (majority of sources) or inhibits [this gene product] [DoRothEA-A, ExTRI, GEREDB, HTRI, HTRIdb, NTNU.Curated, TFactS, TRRD, TRRUST, DoRothEA confidence A; PMID 11035254, 20833713, 8004128, 8065332, 8375015, 9058597]
FOS (Protein c-Fos) induces transcription of [this gene product] [DoRothEA-A, ExTRI, GEREDB, HTRI, HTRIdb, NTNU.Curated, PAZAR, RegNetwork, TRED, TRRUST, DoRothEA confidence A; PMID 8004128, 8065332, 8375015, 8962164, 9058597]
MAFG (Transcription factor MafG) induces transcription of [this gene product] [DoRothEA-A, ExTRI, GEREDB, GOA, HTRI, HTRIdb, TRRUST, DoRothEA confidence A; PMID 11013233, 12149651, 15574414]
NFE2L1 (Endoplasmic reticulum membrane sensor NFE2L1) induces transcription of [this gene product] [NTNU.Curated, SIGNOR, TRRUST, DoRothEA confidence D; PMID 11013233, 11035254, 8962164]
NFKB1 complex induces transcription of [this gene product] [DoRothEA-A, ExTRI, HTRI; PMID 10206277, 18752316, 9058597]
NFKB1+NFKB2 complex induces transcription of [this gene product] [DoRothEA-A, ExTRI, HTRI; PMID 10206277, 18752316, 9058597]
NFKB1+REL complex induces transcription of [this gene product] [DoRothEA-A, ExTRI, HTRI; PMID 10206277, 18752316, 9058597]
NFKB1+RELA complex induces transcription of [this gene product] [DoRothEA-A, ExTRI, HTRI; PMID 10206277, 18752316, 9058597]
NFKB1+RELB complex induces transcription of [this gene product] [DoRothEA-A, ExTRI, HTRI; PMID 10206277, 18752316, 9058597]
NFKB2 complex induces transcription of [this gene product] [DoRothEA-A, ExTRI, HTRI; PMID 10206277, 18752316, 9058597]
NFKB2+REL complex induces transcription of [this gene product] [DoRothEA-A, ExTRI, HTRI; PMID 10206277, 18752316, 9058597]
NFKB2+RELA complex induces transcription of [this gene product] [DoRothEA-A, ExTRI, HTRI; PMID 10206277, 18752316, 9058597]
NFKB2+RELB complex induces transcription of [this gene product] [DoRothEA-A, ExTRI, HTRI; PMID 10206277, 18752316, 9058597]
REL complex induces transcription of [this gene product] [DoRothEA-A, ExTRI, HTRI; PMID 10206277, 18752316, 9058597]
RELA complex induces transcription of [this gene product] [DoRothEA-A, ExTRI, HTRI; PMID 10206277, 18752316, 9058597]
RELA+RELB complex induces transcription of [this gene product] [DoRothEA-A, ExTRI, HTRI; PMID 10206277, 18752316, 9058597]
RELB complex induces transcription of [this gene product] [DoRothEA-A, ExTRI, HTRI; PMID 10206277, 18752316, 9058597]
REL+RELA complex induces transcription of [this gene product] [DoRothEA-A, ExTRI, HTRI; PMID 10206277, 18752316, 9058597]
REL+RELB complex induces transcription of [this gene product] [DoRothEA-A, ExTRI, HTRI; PMID 10206277, 18752316, 9058597]
BACH1 (Transcription regulator protein BACH1) represses transcription of [this gene product] [ExTRI, GEREDB, HOCOMOCO, NTNU.Curated, ReMap, DoRothEA confidence C; PMID 15734732, 19897490]
MAFK (Transcription factor MafK) induces transcription of [this gene product] [DoRothEA-A, ExTRI, HTRI, HTRIdb, TRRUST, DoRothEA confidence A; PMID 11013233, 12149651]
NRF1 (Nuclear respiratory factor 1) induces transcription of [this gene product] [ExTRI, TRRUST, DoRothEA confidence D; PMID 11035254, 8962164]
ESR1 (Estrogen receptor) represses transcription of [this gene product] [ExTRI, GEREDB, PAZAR, TRRUST, DoRothEA confidence A; PMID 20623181]
FOSL1 (Fos-related antigen 1) represses transcription of [this gene product] [ExTRI, JASPAR, NTNU.Curated, TFe, DoRothEA confidence A; PMID 8962164]
JUNB (Transcription factor JunB) induces transcription of [this gene product] [ExTRI, GEREDB, NTNU.Curated, TRRUST, DoRothEA confidence D; PMID 11035254]
JUND (Transcription factor JunD) induces transcription of [this gene product] [ExTRI, GEREDB, NTNU.Curated, TRRUST, DoRothEA confidence D; PMID 11035254]
KLF2 (Krueppel-like factor 2) induces transcription of [this gene product] [GEREDB, KEGG; PMID 18467642]
NFE2L3 (Nuclear factor erythroid 2-related factor 3) represses transcription of [this gene product] [ExTRI, GOA, NTNU.Curated, SIGNOR; PMID 15385560]
NFKB1 (Nuclear factor NF-kappa-B p105 subunit) induces transcription of [this gene product] [DoRothEA-A, HTRI, HTRIdb, RegNetwork, TRED, DoRothEA confidence A; PMID 9058597]
PARK7 (Parkinson disease protein 7) induces transcription of [this gene product] [GOA; PMID 17015834]
RELA (Transcription factor p65) induces transcription of [this gene product] [HTRI, HTRIdb, DoRothEA confidence D; PMID 9058597]
SIRT1 (NAD-dependent protein deacetylase sirtuin-1) represses transcription of [this gene product] [TRRUST; PMID 20623181]
TFAP2A (Transcription factor AP-2-alpha) induces transcription of [this gene product] [ExTRI, NTNU.Curated, RegNetwork, TRED, DoRothEA confidence D; PMID 10206277]
Small molecules without a cited paper, each acts on [this gene product]: 126941, 31703, 36462, 42890, 6253 [CancerDrugsDB]
Phosphorylation at Ser40 by AKT1 [PhosphoSite, SIGNOR; PMID 31358653]
Phosphorylation at Thr128 by AKT1 [PhosphoSite, SIGNOR; PMID 31358653]
Binding partners, no direction known: HEBP1 [KEGG]; HSPA1A [HPRD, SPIKE; PMID 11821413, 16713569]; ING1 [HPRD, SPIKE; PMID 18388957]; [this gene product] [BioGRID, HINT, HPRD, IntAct, Lit-BM-17; PMID 10543876, 22793692, 10706635, 10917652, 11587640, 11735396, 16700548, 19877692, 25143260, 26822308, 28236663, 28291250, 28911204, 31605637, 33087132, 37294576, 37726177, 38153885, 38501509, 7568029]; TP53 [BioGRID, DIP, HPRD; PMID 14634213, 12529318]

Intercellular roles and location: intracellular
SIGNOR pathways: GPCR_HCC; Hepatocellular Tumor

Target: NQO1
Identifier: P15559
Protein name: NAD(P)H dehydrogenase [quinone] 1